Relations of Homo sapiens GPC2 in Comparative Toxicogenomics Database, through Pathway Commons
Gene-to-gene relations here were derived automatically, often by joining two papers through a shared chemical. They need not mean that one gene acts on the other.

GPC2 has its expression controlled by FGF2 [PMID 37664457]; NOG [PMID 27188386]; TGFB1 [PMID 30165855].
GPC2 is affected by 17beta-estradiol [PMID 30165855]; CGP 52608 [PMID 28238834]; O-methyleugenol [PMID 32234424]; acrylamide [PMID 28959563, 32763439]; atrazine [PMID 22378314]; benzo[a]pyrene [PMID 32234424]; butanal [PMID 26079696]; cadmium atom [PMID 35301059]; dexamethasone [PMID 25047013]; dorsomorphin [PMID 27188386]; exemestane [PMID 17254854]; niclosamide [PMID 36318118]; ozone [PMID 35430440]; paracetamol [PMID 29067470, 33387578]; pentanal [PMID 26079696]; phenylmercury acetate [PMID 27188386]; sunitinib [PMID 31533062]; trichostatin A [PMID 28542535]; tunicamycin [PMID 22378314]; urethane [PMID 28818685]; valproic acid [PMID 23179753, 24935251, 25064622, 25979313]; vorinostat [PMID 27188386].
GPC2 is in a complex with RORA.